TRUB1
Organism: Homo sapiens
Identifier: Q8WWH5
Protein name: Pseudouridylate synthase TRUB1

Regulation collected from pathway and interaction resources:
FOXP3 (Forkhead box protein P3) regulates transcription of TRUB1 [HTRIdb; PMID 20554955]

Intercellular roles and location: intracellular